Defective CYP27B1 causes VDDR1A

Organism: Homo sapiens
Source: Reactome R-HSA-5579014

Vitamin D3 (cholecalciferol), synthesised in human skin by ultraviolet radiation action on 7-dehydrocholesterol, does not possess any biological activity. Vitamin D hormonal activity requires hydroxylation at the 25 and 1-alpha positions by cytochrome P450 enzymes CYP2R1 and CYP27B1 respectively. Vitamin D 25-hydroxylase (CYP2R1) catalyses the hydroxylation of vitamin D3 to calcidiol (CDL). Subsequent 1-alpha-hydroxylation of CDL by CYP27B1 produces calcitriol (CTL). CTL binds and activates the nuclear vitamin D receptor, with subsequent regulation of physiologic events such as calcium homeostasis, cellular differentiation and proliferation.
Defects in CYP27B1 can cause rickets, vitamin D-dependent 1A (VDDR1A; MIM:264700), a disorder caused by deficiency of the active form of vitamin D (CTL) resulting in defective bone mineralization and clinical features of rickets. To date, 47 mutations have been identified, the majority of them (28) being missense mutations (Kim 2011, Cui et al. 2012).
Evidence (PubMed): 22588163, 21503197

Parent pathway: Metabolic disorders of biological oxidation enzymes

Steps:

Step 1: Defective CYP27B1 does not hydroxylate CDL
Failed reaction: it does not take place, and no products form. Normal inputs: NADPH + CDL + O2 + H+
Location: cytosol
Defective catalyst: CYP27B1 mutants [mitochondrial outer membrane], lacking its normal calcidiol 1-monooxygenase activity (EC 1.14.15.18)
The second step in vitamin D3 activation requires hydroxylation of 25-hydroxyvitamin D3 (calcidiol) to 1alpha-25-dihydroxyvitamin D3 (calcitriol). This conversion is mediated by 25-hydroxyvitamin D-1alpha hydroxylase (CYP27B1) (Zehnder et al. 2002, Fritsche et al. 2003). Defects in CYP27B1 can cause rickets, vitamin D-dependent 1A (VDDR1A; MIM:264700), a disorder caused by deficiency of the active form of vitamin D (CTL) resulting in defective bone mineralization and clinical features of rickets (Kim 2011). Mutations causing complete loss of function of CYP27B1 include R107H, G125E, R335P, P382S, R389G, R389H and D320Tfs*32 (Kitanaka et al. 1998, Wang et al. 2002, Wang et al. 1998).
Where:
  CDL = calcidiol
  CYP27B1 mutants = any of CYP27B1 G125E, CYP27B1 L343F, CYP27B1 P382S, CYP27B1 R107H, CYP27B1 R335P, CYP27B1 R389G, CYP27B1 R389H, CYP27B1 D320Tfs*32
  CYP27B1 D320Tfs*32: with Replacement of residues 320 to 350 by TRCPTRSLGLCMSSPGTPKSRQHSTQRSQLP
Evidence (PubMed): 9486994, 12855575, 9837822, 11856765, 21503197

Genes (1): CYP27B1